Compound: 4-Dihydroxyethyl-8,9-epoxy-enediyne
KEGG compound C11446

Properties:
* Formula: C14H10O3
* Exact mass: 226.0630
* Mol weight: 226.23

Cross-references:
* PubChem: 13618
* ChEBI: 1826
* NIKKAJI: J2.774.464H
